Vitamin D
Sus scrofa, Comparative Toxicogenomics Database, MeSH D014807

Interactions in context:
- CYP2D6 protein results in increased hydroxylation of Vitamin D (PMID 11880238)
